EC 3.1.3.5: 5'-nucleotidase (part 1 of 2)

Reaction catalysed:
- a ribonucleoside 5'-phosphate + H2O = a ribonucleoside + phosphate
Comments:
- Wide specificity for 5'-nucleotides.
Class: Hydrolases (EC 3.-.-.-) > Acting on ester bonds (EC 3.1.-.-) > Phosphoric monoester hydrolases (EC 3.1.3.-)
Rhea reactions: a ribonucleoside 5'-phosphate + H2O = a ribonucleoside + phosphate (RHEA:12484)
Cofactors recorded on its proteins: a divalent metal cation (507), Mg(2+) (30), Zn(2+) (22), Mn(2+) (10), Co(2+) (9), chloride (3), Ni(2+) (1)

Swiss-Prot proteins (571 in 527 organisms):
- Acaryochloris marina (strain MBIC 11017): surE (B0C6V3)
- Acidovorax ebreus (strain TPSY) (Diaphorobacter sp. (strain TPSY)): surE (B9MFW6)
- Acinetobacter baumannii (strain AB0057): surE (B7I4K2)
- Acinetobacter baumannii (strain AB307-0294): surE (B7GZ27)
- Acinetobacter baumannii (strain ACICU): surE (B2HVM9)
- Acinetobacter baumannii (strain ATCC 17978 / DSM 105126 / CIP 53.77 / LMG 1025 / NCDC KC755 / 5377): surE (A3M7F7)
- Acinetobacter baumannii (strain AYE): surE (B0VBZ1)
- Acinetobacter baumannii (strain SDF): surE (B0VUE2)
- Acinetobacter baylyi (strain ATCC 33305 / BD413 / ADP1): surE (Q6FCV6)
- Actinobacillus pleuropneumoniae serotype 3 (strain JL03): surE (B0BTK8)
- Actinobacillus pleuropneumoniae serotype 5b (strain L20): surE (A3N3M1)
- Actinobacillus pleuropneumoniae serotype 7 (strain AP76): surE (B3H2Z8)
- Actinobacillus succinogenes (strain ATCC 55618 / DSM 22257 / CCUG 43843 / 130Z): surE (A6VLU0)
- Aeromonas hydrophila subsp. hydrophila (strain ATCC 7966 / DSM 30187 / BCRC 13018 / CCUG 14551 / JCM 1027 / KCTC 2358 / NCIMB 9240 / NCTC 8049): surE (A0KGH8)
- Aeromonas salmonicida (strain A449): surE (A4SRB6)
- Aeropyrum pernix (strain ATCC 700893 / DSM 11879 / JCM 9820 / NBRC 100138 / K1): surE (Q9YDW8)
- Afipia carboxidovorans (strain ATCC 49405 / DSM 1227 / KCTC 32145 / OM5) (Oligotropha carboxidovorans): surE (B6JFP2)
- Agrobacterium fabrum (strain C58 / ATCC 33970) (Agrobacterium tumefaciens (strain C58)): surE (Q8UEQ3)
- Albidiferax ferrireducens (strain ATCC BAA-621 / DSM 15236 / T118) (Rhodoferax ferrireducens): surE (Q21UQ9)
- Aliarcobacter butzleri (strain RM4018) (Arcobacter butzleri): surE (A8EX03)
- Aliivibrio fischeri (strain ATCC 700601 / ES114) (Vibrio fischeri): surE (Q5E331)
- Alkalilimnicola ehrlichii (strain ATCC BAA-1101 / DSM 17681 / MLHE-1): surE (Q0A7L4)
- Alkaliphilus metalliredigens (strain QYMF): surE (A6TRH0)
- Anaeromyxobacter dehalogenans (strain 2CP-C): surE (Q2INZ4)
- Anaeromyxobacter dehalogenans (strain ATCC BAA-258 / DSM 21875 / 2CP-1): surE (B8JDR1)
- Anaeromyxobacter sp. (strain Fw109-5): surE (A7H8F6)
- Anaeromyxobacter sp. (strain K): surE (B4UE89)
- Anaplasma marginale (strain Florida): surE (B9KI89)
- Anaplasma marginale (strain St. Maries): surE (Q5PB34)
- Aquifex aeolicus (strain VF5): surE (O67004)
- Archaeoglobus fulgidus (strain ATCC 49558 / DSM 4304 / JCM 9628 / NBRC 100126 / VC-16): surE (O29320)
- Aromatoleum aromaticum (strain DSM 19018 / LMG 30748 / EbN1) (Azoarcus sp. (strain EbN1)): surE (Q5P832)
- Azoarcus olearius: surE (A1K4E9)
- Azorhizobium caulinodans (strain ATCC 43989 / DSM 5975 / JCM 20966 / LMG 6465 / NBRC 14845 / NCIMB 13405 / ORS 571): surE (A8I066)
- Azotobacter vinelandii (strain DJ / ATCC BAA-1303): surE (C1DSR8)
- Bacillus subtilis (strain 168): yfkN (O34313), suhB (Q45499), yutF (O32125)
- Bacteroides fragilis (strain ATCC 25285 / DSM 2151 / CCUG 4856 / JCM 11019 / LMG 10263 / NCTC 9343 / Onslow / VPI 2553 / EN-2): surE (Q5LHD7)
- Bacteroides fragilis (strain YCH46): surE (Q64YA5)
- Bacteroides thetaiotaomicron (strain ATCC 29148 / DSM 2079 / JCM 5827 / CCUG 10774 / NCTC 10582 / VPI-5482 / E50): surE (Q8A0L8)
- Beijerinckia indica subsp. indica (strain ATCC 9039 / DSM 1715 / NCIMB 8712): surE (B2IJG0)
- Bordetella avium (strain 197N): surE (Q2L006)
- Bordetella bronchiseptica (strain ATCC BAA-588 / NCTC 13252 / RB50) (Alcaligenes bronchisepticus): surE (Q7WI36)
- Bordetella parapertussis (strain 12822 / ATCC BAA-587 / NCTC 13253): surE (Q7W670)
- Bordetella pertussis (strain Tohama I / ATCC BAA-589 / NCTC 13251): surE (Q7VXN2)
- Bordetella petrii (strain ATCC BAA-461 / DSM 12804 / CCUG 43448 / CIP 107267 / Se-1111R): surE (A9IP06)
- Bos taurus (Bovine): NT5C2 (O46411), NT5E (Q05927), ACP3 (A6H730)
- Bradyrhizobium diazoefficiens (strain JCM 10833 / BCRC 13528 / IAM 13628 / NBRC 14792 / USDA 110): surE (Q89L02)
- Bradyrhizobium sp. (strain BTAi1 / ATCC BAA-1182): surE (A5EJV7)
- Bradyrhizobium sp. (strain ORS 278): surE (A4YV68)
- Brevibacillus brevis (strain 47 / JCM 6285 / NBRC 100599): surE (C0ZGV3)
- Brucella abortus (strain 2308): surE (Q2YNM5)
- Brucella abortus (strain S19): surE (B2S5B9)
- Brucella abortus biovar 1 (strain 9-941): surE (Q57DM1)
- Brucella anthropi (strain ATCC 49188 / DSM 6882 / CCUG 24695 / JCM 21032 / LMG 3331 / NBRC 15819 / NCTC 12168 / Alc 37) (Ochrobactrum anthropi): surE (A6X1F1)
- Brucella canis (strain ATCC 23365 / NCTC 10854 / RM-666): surE (A9MAQ9)
- Brucella melitensis biotype 1 (strain ATCC 23456 / CCUG 17765 / NCTC 10094 / 16M): surE (P66879)
- Brucella melitensis biotype 2 (strain ATCC 23457): surE (C0RIL9)
- Brucella ovis (strain ATCC 25840 / 63/290 / NCTC 10512): surE (A5VQ63)
- Brucella suis (strain ATCC 23445 / NCTC 10510): surE (B0CLL1)
- Brucella suis biovar 1 (strain 1330): surE (P66880)
- Burkholderia lata (strain ATCC 17760 / DSM 23089 / LMG 22485 / NCIMB 9086 / R18194 / 383): surE1 (Q390V3), surE2 (Q39FP8)
- Burkholderia mallei (strain ATCC 23344): surE (Q62JV2)
- Burkholderia mallei (strain NCTC 10229): surE (A2S290)
- Burkholderia mallei (strain NCTC 10247): surE (A3MK87)
- Burkholderia mallei (strain SAVP1): surE (A1V4L3)
- Burkholderia pseudomallei (strain 1106a): surE (A3NVY2)
- Burkholderia pseudomallei (strain 1710b): surE (Q3JRP0)
- Burkholderia pseudomallei (strain 668): surE (A3NA65)
- Burkholderia pseudomallei (strain K96243): surE (Q63UU4)
- Burkholderia thailandensis (strain ATCC 700388 / DSM 13276 / CCUG 48851 / CIP 106301 / E264): surE (Q2SWF5)
- Burkholderia vietnamiensis (strain G4 / LMG 22486) (Burkholderia cepacia (strain R1808)): surE (A4JEQ1)
- Caenorhabditis elegans: F25B5.3 (Q09315)
- Caldanaerobacter subterraneus subsp. tengcongensis (strain DSM 15242 / JCM 11007 / NBRC 100824 / MB4) (Thermoanaerobacter tengcongensis): surE (Q8RA90)
- Caldivirga maquilingensis (strain ATCC 700844 / DSM 13496 / JCM 10307 / IC-167): surE (A8MBQ3)
- Campylobacter concisus (strain 13826): surE (A7ZCD9)
- Campylobacter curvus (strain 525.92): surE (A7H0A1)
- Campylobacter fetus subsp. fetus (strain 82-40): surE (A0RMU4)
- Campylobacter hominis (strain ATCC BAA-381 / DSM 21671 / CCUG 45161 / LMG 19568 / NCTC 13146 / CH001A): surE (A7I2X3)
- Campylobacter jejuni (strain RM1221): surE (Q5HWH7)
- Campylobacter jejuni subsp. doylei (strain ATCC BAA-1458 / RM4099 / 269.97): surE (A7H578)
- Campylobacter jejuni subsp. jejuni serotype O:2 (strain ATCC 700819 / NCTC 11168): surE (Q9PIK6)
- Campylobacter jejuni subsp. jejuni serotype O:23/36 (strain 81-176): surE (A1VY14)
- Campylobacter jejuni subsp. jejuni serotype O:6 (strain 81116 / NCTC 11828): surE (A8FK82)
- Campylobacter lari (strain RM2100 / D67 / ATCC BAA-1060): surE (B9KDQ8)
- Carboxydothermus hydrogenoformans (strain ATCC BAA-161 / DSM 6008 / Z-2901): surE (Q3ADI0)
- Caulobacter sp. (strain K31): surE (B0T1Q2)
- Caulobacter vibrioides (strain ATCC 19089 / CIP 103742 / CB 15) (Caulobacter crescentus): surE (Q9A6T5)
- Caulobacter vibrioides (strain NA1000 / CB15N) (Caulobacter crescentus): surE (B8GX52)
- Cereibacter sphaeroides (strain ATCC 17023 / DSM 158 / JCM 6121 / CCUG 31486 / LMG 2827 / NBRC 12203 / NCIMB 8253 / ATH 2.4.1.) (Rhodobacter sphaeroides): surE (Q3J3D0)
- Cereibacter sphaeroides (strain ATCC 17025 / ATH 2.4.3) (Rhodobacter sphaeroides): surE (A4WU04)
- Cereibacter sphaeroides (strain ATCC 17029 / ATH 2.4.9) (Rhodobacter sphaeroides): surE (A3PIZ9)
- Cereibacter sphaeroides (strain KD131 / KCTC 12085) (Rhodobacter sphaeroides): surE (B9KQZ2)
- Chelativorans sp. (strain BNC1): surE (Q11HC9)
- Chlamydia abortus (strain DSM 27085 / S26/3) (Chlamydophila abortus): surE (Q5L5X3)
- Chlamydia caviae (strain ATCC VR-813 / DSM 19441 / 03DC25 / GPIC) (Chlamydophila caviae): surE1 (Q823A6), surE2 (Q823A7)
- Chlamydia felis (strain Fe/C-56) (Chlamydophila felis): surE (Q254M8)
- Chlamydia muridarum (strain MoPn / Nigg): surE (Q9PKH4)
- Chlamydia pneumoniae (Chlamydophila pneumoniae): surE (Q9Z8S6)
- Chlamydia trachomatis serovar A (strain ATCC VR-571B / DSM 19440 / HAR-13): surE (Q3KME4)
- Chlamydia trachomatis serovar D (strain ATCC VR-885 / DSM 19411 / UW-3/Cx): surE (O84220)
- Chlamydia trachomatis serovar L2 (strain ATCC VR-902B / DSM 19102 / 434/Bu): surE (B0B9W8)
- Chlamydia trachomatis serovar L2b (strain UCH-1/proctitis): surE (B0BBJ8)
- Chlorobaculum tepidum (strain ATCC 49652 / DSM 12025 / NBRC 103806 / TLS) (Chlorobium tepidum): surE (Q8KC69)
- Chlorobium chlorochromatii (strain CaD3): surE (Q3ATV8)
- Chlorobium limicola (strain DSM 245 / NBRC 103803 / 6330): surE (B3EFW1)
- Chlorobium luteolum (strain DSM 273 / BCRC 81028 / 2530) (Pelodictyon luteolum): surE (Q3B5Y2)
- Chlorobium phaeobacteroides (strain DSM 266 / SMG 266 / 2430): surE (A1BI19)
- Chlorobium phaeovibrioides (strain DSM 265 / 1930) (Prosthecochloris vibrioformis (strain DSM 265)): surE (A4SD83)
- Chloroflexus aggregans (strain MD-66 / DSM 9485): surE (B8G513)
- Christiangramia forsetii (strain DSM 17595 / CGMCC 1.15422 / KT0803) (Gramella forsetii): surE (A0M5L6)
- Chromobacterium violaceum (strain ATCC 12472 / DSM 30191 / JCM 1249 / CCUG 213 / NBRC 12614 / NCIMB 9131 / NCTC 9757 / MK): surE (Q7NRV1)
- Chromohalobacter israelensis (strain ATCC BAA-138 / DSM 3043 / CIP 106854 / NCIMB 13768 / 1H11) (Chromohalobacter salexigens): surE (Q1QU76)
- Citrifermentans bemidjiense (strain ATCC BAA-1014 / DSM 16622 / JCM 12645 / Bem) (Geobacter bemidjiensis): surE (B5EHF5)
- Citrobacter koseri (strain ATCC BAA-895 / CDC 4225-83 / SGSC4696): surE (A8ANV8)
- Clostridium beijerinckii (strain ATCC 51743 / NCIMB 8052) (Clostridium acetobutylicum): surE (A6LS61)
- Clostridium botulinum (strain 657 / Type Ba4): surE (C3KZ52)
- Clostridium botulinum (strain ATCC 19397 / Type A): surE (A7FQP3)
- Clostridium botulinum (strain Alaska E43 / Type E3): surE (B2UXL6)
- Clostridium botulinum (strain Eklund 17B / Type B): surE (B2TPM3)
- Clostridium botulinum (strain Hall / ATCC 3502 / NCTC 13319 / Type A): surE (A5HYC6)
- Clostridium botulinum (strain Kyoto / Type A2): surE (C1FQW9)
- Clostridium botulinum (strain Langeland / NCTC 10281 / Type F): surE (A7G9Y6)
- Clostridium botulinum (strain Loch Maree / Type A3): surE (B1KTK1)
- Clostridium botulinum (strain Okra / Type B1): surE (B1IDC2)
- Clostridium kluyveri (strain ATCC 8527 / DSM 555 / NBRC 12016 / NCIMB 10680 / K1): surE (A5N6V8)
- Clostridium kluyveri (strain NBRC 12016): surE (B9E0C7)
- Clostridium tetani (strain Massachusetts / E88): surE (Q899M5)
- Colwellia psychrerythraea (strain 34H / ATCC BAA-681) (Vibrio psychroerythus): surE (Q487E6)
- Coxiella burnetii (strain CbuG_Q212) (Coxiella burnetii (strain Q212)): surE (B6J3X6)
- Coxiella burnetii (strain CbuK_Q154) (Coxiella burnetii (strain Q154)): surE (B6J4X6)
- Coxiella burnetii (strain Dugway 5J108-111): surE (A9KDH9)
- Coxiella burnetii (strain RSA 331 / Henzerling II): surE (A9N9U7)
- Coxiella burnetii (strain RSA 493 / Nine Mile phase I): surE (Q9KI21)
- Crocosphaera subtropica (strain ATCC 51142 / BH68) (Cyanothece sp. (strain ATCC 51142)): surE (B1WXT3)
- Cronobacter sakazakii (strain ATCC BAA-894) (Enterobacter sakazakii): surE (A7MJ60)
- Crotalus adamanteus (Eastern diamondback rattlesnake): F8S0Z7
- Cupriavidus necator (strain ATCC 17699 / DSM 428 / KCTC 22496 / NCIMB 10442 / H16 / Stanier 337) (Ralstonia eutropha): surE (Q0K950)
- Cupriavidus pinatubonensis (strain JMP 134 / LMG 1197) (Cupriavidus necator (strain JMP 134)): surE (Q46ZH1)
- Cupriavidus taiwanensis (strain DSM 17343 / BCRC 17206 / CCUG 44338 / CIP 107171 / LMG 19424 / R1) (Ralstonia taiwanensis (strain LMG 19424)): surE (B3R1L4)
- Cyanothece sp. (strain PCC 7425 / ATCC 29141): surE (B8HSQ9)
- Cytophaga hutchinsonii (strain ATCC 33406 / DSM 1761 / CIP 103989 / NBRC 15051 / NCIMB 9469 / D465): surE (Q11WK5)
- Danio rerio (Zebrafish) (Brachydanio rerio): nt5c3 (Q7SYN4)
- Dechloromonas aromatica (strain RCB): surE (Q47D24)
- Dehalococcoides mccartyi (strain ATCC BAA-2100 / JCM 16839 / KCTC 5957 / BAV1): surE (A5FR64)
- Dehalococcoides mccartyi (strain ATCC BAA-2266 / KCTC 15142 / 195) (Dehalococcoides ethenogenes (strain 195)): surE (Q3Z8C0)
- Dehalococcoides mccartyi (strain CBDB1): surE (Q3ZXG5)
- Deinococcus geothermalis (strain DSM 11300 / CIP 105573 / AG-3a): surE (Q1J2E1)
- Deinococcus radiodurans (strain ATCC 13939 / DSM 20539 / JCM 16871 / CCUG 27074 / LMG 4051 / NBRC 15346 / NCIMB 9279 / VKM B-1422 / R1): surE (Q9RRT8)
- Desulfatibacillum aliphaticivorans: surE (B8FC91)
- Desulfitobacterium hafniense (strain DSM 10664 / DCB-2): surE (B8FYS8)
- Desulfitobacterium hafniense (strain Y51): surE (Q24WI0)
- Desulforamulus reducens (strain ATCC BAA-1160 / DSM 100696 / MI-1) (Desulfotomaculum reducens): surE (A4J5D2)
- Desulforudis audaxviator (strain MP104C): surE (B1I3V7)
- Desulfosudis oleivorans (strain DSM 6200 / JCM 39069 / Hxd3) (Desulfococcus oleovorans): surE (A8ZXL1)
- Desulfovibrio desulfuricans (strain ATCC 27774 / DSM 6949 / MB): surE (B8J2G2)
- Dichelobacter nodosus (strain VCS1703A): surE (A5EY39)
- Dictyostelium discoideum (Social amoeba): nt5c2 (Q54XC1)
- Dinoroseobacter shibae (strain DSM 16493 / NCIMB 14021 / DFL 12): surE (A8LQK5)
- Diplobatis ommata (Ocellated electric ray) (Discopyge ommata): P29240
- Drosophila melanogaster (Fruit fly): cN-IIIB (Q9W197)
- Ectopseudomonas mendocina (strain ymp) (Pseudomonas mendocina): surE (A4XWR2)
- Edwardsiella ictaluri (strain 93-146): surE (C5BGI8)
- Ehrlichia canis (strain Jake): surE (Q3YSH3)
- Ehrlichia chaffeensis (strain ATCC CRL-10679 / Arkansas): surE (Q2GG44)
- Ehrlichia ruminantium (strain Gardel): surE (Q5FHG1)
- Ehrlichia ruminantium (strain Welgevonden): surE (Q5HBM5)
- Enterobacter sp. (strain 638): surE (A4WDU9)
- Erwinia tasmaniensis (strain DSM 17950 / CFBP 7177 / CIP 109463 / NCPPB 4357 / Et1/99): surE (B2VG26)
- Erythrobacter litoralis (strain HTCC2594): surE (Q2NDM8)
- Escherichia coli (strain 55989 / EAEC): surE (B7LEG2)
- Escherichia coli (strain ATCC 8739 / DSM 1576 / NBRC 3972 / NCIMB 8545 / WDCM 00012 / Crooks): surE (B1IUT5)
- Escherichia coli (strain K12 / DH10B): surE (B1XCS0)
- Escherichia coli (strain K12 / MC4100 / BW2952): surE (C4ZZP8)
- Escherichia coli (strain K12): nagD (P0AF24), surE (P0A840), ushA (P07024), yjjG (P0A8Y1), yrfG (P64636)
- Escherichia coli (strain SE11): surE (B6I6D4)
- Escherichia coli (strain UTI89 / UPEC): surE (Q1R7U7)
- Escherichia coli O127:H6 (strain E2348/69 / EPEC): surE (B7UHG3)
- Escherichia coli O139:H28 (strain E24377A / ETEC): surE (A7ZQI8)
- Escherichia coli O157:H7: nagD (P0AF25), surE (P0A842), yjjG (P0A8Y2)
- Escherichia coli O157:H7 (strain EC4115 / EHEC): surE (B5Z3A6)
- Escherichia coli O17:K52:H18 (strain UMN026 / ExPEC): surE (B7N6X4)
- Escherichia coli O1:K1 / APEC: surE (A1AET8)
- Escherichia coli O45:K1 (strain S88 / ExPEC): surE (B7MKL8)
- Escherichia coli O6:H1 (strain CFT073 / ATCC 700928 / UPEC): surE (P0A841)
- Escherichia coli O6:K15:H31 (strain 536 / UPEC): surE (Q0TEB4)
- Escherichia coli O7:K1 (strain IAI39 / ExPEC): surE (B7NT88)
- Escherichia coli O8 (strain IAI1): surE (B7LXF6)
- Escherichia coli O81 (strain ED1a): surE (B7MZ45)
- Escherichia coli O9:H4 (strain HS): surE (A8A3M3)
- Escherichia fergusonii (strain ATCC 35469 / DSM 13698 / CCUG 18766 / IAM 14443 / JCM 21226 / LMG 7866 / NBRC 102419 / NCTC 12128 / CDC 0568-73): surE (B7LWJ1)
- Fervidobacterium nodosum (strain ATCC 35602 / DSM 5306 / Rt17-B1): surE (A7HLM0)
- Flavobacterium johnsoniae (strain ATCC 17061 / DSM 2064 / JCM 8514 / BCRC 14874 / CCUG 350202 / NBRC 14942 / NCIMB 11054 / UW101) (Cytophaga johnsonae): surE (A5FK02)
- Flavobacterium psychrophilum (strain ATCC 49511 / DSM 21280 / CIP 103535 / JIP02/86): surE (A6H213)
- Gallus gallus (Chicken): NT5C3A (Q5ZID6), NT5C3B (Q5ZKF6), NT5C2 (Q5ZIZ4)
- Gemmatimonas aurantiaca (strain DSM 14586 / JCM 11422 / NBRC 100505 / T-27): surE (C1A8T7)
- Geobacter metallireducens (strain ATCC 53774 / DSM 7210 / GS-15): surE (Q39VS1)
- Geobacter sp. (strain M21): surE (C6E582)
- Geobacter sulfurreducens (strain ATCC 51573 / DSM 12127 / PCA): surE (Q74CZ6)
- Geotalea daltonii (strain DSM 22248 / JCM 15807 / FRC-32) (Geobacter daltonii): surE (B9M4Z4)
- Geotalea uraniireducens (strain Rf4) (Geobacter uraniireducens): surE (A5G4S8)
- Gillisella ampelina (strain ATCC BAA-846 / DSM 112012 / S4) (Agrobacterium vitis): surE (B9JXD7)
- Gloeobacter violaceus (strain ATCC 29082 / PCC 7421): surE (Q7NNG7)
- Gloeothece citriformis (strain PCC 7424) (Cyanothece sp. (strain PCC 7424)): surE (B7KB74)
- Gloydius blomhoffii blomhoffii (Japanese mamushi) (Agkistrodon blomhoffii blomhoffii): P0DJJ5
- Gloydius brevicauda (Korean slamosa snake) (Agkistrodon halys brevicaudus): B6EWW8
- Haemophilus ducreyi (strain 35000HP / ATCC 700724): surE (Q7VN28)
- Haemophilus influenzae (strain 86-028NP): surE (Q4QML8)
- Haemophilus influenzae (strain ATCC 51907 / DSM 11121 / KW20 / Rd): HI_0206 (P44569), surE (P45681)
- Haemophilus influenzae (strain PittEE): surE (A5UE24)
- Haemophilus influenzae (strain PittGG): surE (A5UHI7)
- Hahella chejuensis (strain KCTC 2396): surE (Q2SKW4)
- Haloarcula marismortui (strain ATCC 43049 / DSM 3752 / JCM 8966 / VKM B-1809) (Halobacterium marismortui): surE (Q5V4L7)
- Halobacterium salinarum (strain ATCC 29341 / DSM 671 / R1): surE (B0R567)
- Halobacterium salinarum (strain ATCC 700922 / JCM 11081 / NRC-1) (Halobacterium halobium): surE (Q9HQB2)
- Haloquadratum walsbyi (strain DSM 16790 / HBSQ001): surE (Q18F17)
- Halorhodospira halophila (strain DSM 244 / SL1) (Ectothiorhodospira halophila (strain DSM 244 / SL1)): surE (A1WWY6)
- Halothermothrix orenii (strain H 168 / OCM 544 / DSM 9562): surE (B8CWH0)
- Helicobacter acinonychis (strain Sheeba): surE (Q17WX7)
- Helicobacter hepaticus (strain ATCC 51449 / 3B1): surE (Q7VJA8)
- Helicobacter pylori (strain ATCC 700392 / 26695) (Campylobacter pylori): surE (O25584)
- Helicobacter pylori (strain DSM 105292 / G27): surE (B5Z7T4)
- Helicobacter pylori (strain HPAG1): surE (Q1CSU4)
- Helicobacter pylori (strain J99 / ATCC 700824) (Campylobacter pylori J99): surE (Q9ZKS0)
- Helicobacter pylori (strain P12): surE (B6JMF1)
- Helicobacter pylori (strain Shi470): surE (B2UU78)
- Heliobacterium modesticaldum (strain ATCC 51547 / Ice1): surE (B0TAY4)
- Herminiimonas arsenicoxydans: surE (A4G4J2)
- Herpetosiphon aurantiacus (strain ATCC 23779 / DSM 785 / 114-95): surE (A9B1D4)
- Histophilus somni (Haemophilus somnus): surE (P36686)
- Histophilus somni (strain 129Pt) (Haemophilus somnus): surE (Q0I5H7)
- Histophilus somni (strain 2336) (Haemophilus somnus): surE (B0URR1)
- Homo sapiens (Human): NT5C1A (Q9BXI3), NT5C1B (Q96P26), NT5C3A (Q9H0P0), NT5C3B (Q969T7), NT5C2 (P49902), NT5E (P21589), ACP3 (P15309)
- Hydrogenovibrio crunogenus (strain DSM 25203 / XCL-2) (Thiomicrospira crunogena): surE (Q31G71)
- Hyperthermus butylicus (strain DSM 5456 / JCM 9403 / PLM1-5): surE (A2BLQ8)
- Hyphomonas neptunium (strain ATCC 15444): surE (Q0C0W3)
- Idiomarina loihiensis (strain ATCC BAA-735 / DSM 15497 / L2-TR): surE (Q5QUC6)
- Jannaschia sp. (strain CCS1): surE (Q28TH7)
- Janthinobacterium sp. (strain Marseille) (Minibacterium massiliensis): surE (A6SZY0)
- Klebsiella variicola (strain 342) (Klebsiella pneumoniae): surE (B5XV37)
- Kosmotoga olearia (strain ATCC BAA-1733 / DSM 21960 / TBF 19.5.1): surE (C5CG17)
- Laribacter hongkongensis (strain HLHK9): surE (C1DBF4)
- Lawsonia intracellularis (strain PHE/MN1-00): surE (Q1MQB1)
- Legionella pneumophila (strain Corby): surE (A5IBD5)
- Legionella pneumophila (strain Lens): surE (Q5WX53)
- Legionella pneumophila (strain Paris): surE (Q5X5S5)
- Legionella pneumophila subsp. pneumophila (strain Philadelphia 1 / ATCC 33152 / DSM 7513): surE (Q9S4T3)
- Leptospira biflexa serovar Patoc (strain Patoc 1 / ATCC 23582 / Paris): surE (B0SJM4)
- Leptospira biflexa serovar Patoc (strain Patoc 1 / Ames): surE (B0SBG1)
- Leptospira borgpetersenii serovar Hardjo-bovis (strain JB197): surE (Q04Q98)
- Leptospira borgpetersenii serovar Hardjo-bovis (strain L550): surE (Q054Q4)
- Leptospira interrogans serogroup Icterohaemorrhagiae serovar Lai (strain 56601): surE (Q8EZH9)
- Leptospira interrogans serogroup Icterohaemorrhagiae serovar copenhageni (strain Fiocruz L1-130): surE (Q72MU5)
- Leptothrix cholodnii (strain ATCC 51168 / LMG 8142 / SP-6) (Leptothrix discophora (strain SP-6)): surE (B1Y0T1)
- Lutzomyia longipalpis (Sand fly): 5NUC (Q9XZ43)
- Macrovipera lebetinus (Levantine viper) (Vipera lebetina): W8EFS0
- Magnetococcus marinus (strain ATCC BAA-1437 / JCM 17883 / MC-1): surE (A0L4K6)
- Mannheimia succiniciproducens (strain KCTC 0769BP / MBEL55E): surE (Q65Q81)
- Maricaulis maris (strain MCS10) (Caulobacter maris): surE (Q0ANE1)
- Maridesulfovibrio salexigens (strain ATCC 14822 / DSM 2638 / NCIMB 8403 / VKM B-1763) (Desulfovibrio salexigens): surE (C6BUG4)
- Marinobacter nauticus (strain ATCC 700491 / DSM 11845 / VT8) (Marinobacter aquaeolei): surE (A1TZ53)
- Marinomonas sp. (strain MWYL1): surE (A6VUV4)
